HRP1 (SGD:S000005483)
GO-CAM causal activity model. Organism: Saccharomyces cerevisiae S288C.

Annotated activities:
- HRP1 has RNA binding [direct assay: PMID 9334319]
- HRP1 has mRNA binding [direct assay: PMID 17684230]
- HRP1 acts in mRNA processing [direct assay: PMID 11344258]
- HRP1 acts in response to DNA damage checkpoint signaling [mutant phenotype: PMID 24603480]
Other statements:
- HRP1 (located in cytoplasm) [direct assay: PMID 9334319]
- HRP1 (located in cytoplasmic stress granule) [direct assay: PMID 18981231]
- HRP1 (located in cytoplasmic stress granule) [high throughput direct assay: PMID 26777405]
- HRP1 (located in nucleus) [high throughput direct assay: PMID 11914276]
- HRP1 (part of mRNA cleavage factor complex) [physical interaction: PMID 11344258]